Reaction: S-Adenosyl-L-methionine + 2-Methylmaleate <-> Unknown + S-Adenosyl-L-homocysteine (SABIO-RK)
MetaNetX Reaction: MNXR172915

Also curated for: Saccharomyces cerevisiae EC 2.1.1.145 trans-aconitate 3-methyltransferase (PMID 11695919).